Molecular pathways in dystonia
Molecular pathways in dystonia. D. Cristopher Bragg, et al. Neurobiol Dis. ;42(2):136-147. PMC3073693, F4

Components of the unfolded protein response (UPR). The UPR chaperone, BiP, is recruited to misfolded proteins, resulting in activation of three key ER stress mediators, IRE-1, ATF6, and PERK. Activated IRE-1 results in splicing of the mRNA encoding XBP-1, producing a mature transcription factor that translocates to the nucleus and upregulates expression of molecular chaperones. Activated ATF6 is transported to the Golgi, where it is cleaved to produce a mature transcription factor that also upregulates chaperone expression. Activated PERK phosphorylates eIF2α, which transiently decreases global protein synthesis to ease the burden in the ER. TorsinA is believed to function at some level in this cascade, while torsinAΔE may impair the cell's ability to respond to misfolded proteins. PACT responds to cytosolic and ER stresses to activate PKR, which also phosphorylates eiF2α to decrease protein synthesis. Mutations in PACT which prevent PKR activation would also impair the cell's ability to respond to ER and other stress stimuli. PKR is normally inhibited by p58IPK (p58), although this inhibition is removed during stress signaling by THAP0, a close relative of THAP1. It is not yet known whether THAP1 itself participates directly in the p58IPK/PKR pathway.

Automatic matches of the figure's words to Homo sapiens gene names (unchecked): ATF6, EIF2A, THAP1
